gluconeogenesis I

Organism: Arabidopsis thaliana
Source: AraCyc PMN 17

Reaction steps:
1. (S)-malate + NAD+ <=> oxaloacetate + NADH + H+ (EC 1.1.1.37; MALATE-DEH-RXN)
   enzyme: (S)-malate dehydrogenase (NAD(+), oxaloacetate-forming), encoded by AT3G53910, AT5G43330
   enzyme: Malate dehydrogenase 1, cytoplasmic, encoded by c-NAD-MDH1 (AT1G04410); evidence: PMID 15923328
   enzyme: malate dehydrogenase, encoded by PMDH2 (AT5G09660); located in peroxisome; evidence: PMID 17376163. Note: The cDNA encoding a peroxisomal malate dehydrogenase (PMDH2) was identified and characterized in Arabidopsis thaliana. It could be demonstrated that the enzyme is involved in fatty acid β-oxidation through providing NAD to the enzymatic conversion of fatty acyl CoA to acetyl CoA. The enzyme does not participate directly in the glyoxylate cycle as previously discussed [PMID 17376163].
   enzyme: malate dehydrogenase (NAD), encoded by pNAD-MDH (AT3G47520); located in chloroplast; evidence: PMID 9774405. Note: The protein encoded by the Arabidopsis thaliana MDH gene was expressed in E. coli. Crude extracts were shown to have malate dehydrogenase activity [PMID 9774405]. The protein was shown to be found in chloroplasts [PMID 9774405].
   enzyme: malate dehydrogenase, encoded by pNAD-MDH (AT3G47520); located in chloroplast; evidence: PMID 9774405. Note: The protein encoded by the Arabidopsis thaliana MDH gene was expressed in E. coli. Crude extracts were shown to have malate dehydrogenase activity [PMID 9774405]. The protein was shown to be found in chloroplasts [PMID 9774405].
   enzyme: malate dehydrogenase, encoded by mMDH2 (AT3G15020); located in mitochondrion; evidence: PMID 20876337. Note: mMDH2 is one of two mitochondrial malate dehydrogenases in Arabidopsis thaliana. Although an mdh2-1 mutant does not have an obviously aberrant phenotype, an mmdh1-2 mmdh2-1 double mutant has lower levels of leaf malate dehydrogenase activity (40% reduction) compared to an mmdh1-2 mutant (30% reduction), suggesting that both mMDH1 and mMDH2 are active malate dehydrogenases in Arabidopsis [PMID 20876337]. The larger contribution of mMDH1 to the malate dehydrogenase activity is consistent with it being the major isoform found in mitochondria according to proteomic analyses [PMID 18385124, 11743115]. The exclusive mitochondrial localization of these two MDH family members is further supported by the observation thatmmdh1-2 mmdh2-1 double mutants have no detectable mitochondrial malate dehydrogenase activity [PMID 20876337]. They have several other abnormalities, such as slow growth, reduced mitochondrial oxidation, and reduced net carbon dioxide assimilation [PMID 20876337]. Some aspects of the mmdh1-2 mmdh2-1 double mutant's phenotype indicate that the mMDHs in Arabidopsis may act primarily on OAA to promote malate formation in vivo[PMID 20876337].
   enzyme: Malate dehydrogenase 3, cytoplasmic, encoded by c-NAD-MDH3 (AT5G56720); evidence: PMID 15923328, 18820081
   enzyme: malate dehydrogenase, encoded by mMDH1 (AT1G53240); located in mitochondrion; evidence: PMID 20876337. Note: mMDH1 is one of two mitochondrial malate dehydrogenases in Arabidopsis thaliana, based on a mutant analysis that shows a 30% reduction in total leaf malate dehydrogenase activity in mmdh1-2 mutants. In addition, an mmdh1-2 mmdh2-1 double mutant has 40% lower levels of leaf malate dehydrogenase activity suggesting that both mMDH1 and mMDH2 are active malate dehydrogenases in Arabidopsis [PMID 20876337]. The larger contribution of mMDH1 to the malate dehydrogenase activity is consistent with it being the major isoform found in mitochondria according to proteomic analyses [PMID 18385124, 11743115]. The activity of this enzyme was additionally demonstrated when reintroduction of 35S:mMDH1 into the double mutant restored whole leaf malate dehydrogenase activity [PMID 20876337]. The exclusive mitochondrial localization of these two MDH family members is further supported by the observation thatmmdh1-2 mmdh2-1 double mutants have no detectable mitochondrial malate dehydrogenase activity [PMID 20876337]. They have several other abnormalities, such as slow growth, reduced mitochondrial oxidation, and reduced net carbon dioxide assimilation [PMID 20876337]. Some aspects of the mmdh1-2 mmdh2-1 double mutant's phenotype indicate that the mMDHs in Arabidopsis may act primarily on OAA to promote malate formation in vivo[PMID 20876337].
   enzyme: malate dehydrogenase, encoded by PMDH1 (AT2G22780); located in peroxisome; evidence: PMID 17376163. Note: The cDNA encoding a peroxisomal malate dehydrogenase (PMDH1) was identified and characterized in Arabidopsis thaliana. It could be demonstrated that the enzyme is involved in fatty acid β-oxidation through providing NAD to the enzymatic conversion of fatty acyl CoA to acetyl CoA. The enzyme does not participate directly in the glyoxylate cycle as previously discussed [PMID 17376163].
2. oxaloacetate + ATP <=> CO2 + phosphoenolpyruvate + ADP (EC 4.1.1.49; PEPCARBOXYKIN-RXN)
   enzyme: phosphoenolpyruvate carboxykinase (ATP), encoded by AT5G65690, AT3G04530
   enzyme: phosphoenolpyruvate carboxykinase, encoded by PCK1 (AT4G37870); located in cytosol; evidence: PMID 19807880. Note: PCK1 is a cytosolic enzyme that has phosphoenolpyruvate carboxykinase (PEPCK) activity. The function of this enzyme was demonstrated through a reduction in PEPCK activity observed in the leaf veins of a pck1-2 mutant [PMID 19807880]. This suggests that although there is a PEPCK2 (PCK2) ortholog of this enzyme in Arabidopsis thaliana col, PCK1 is likely to provide the majority of the PEPCK activity present in leaf veins [PMID 19807880].
3. (S)-malate + NAD+ => pyruvate + CO2 + NADH (EC 1.1.1.38; 1.1.1.39-RXN)
   no enzyme is linked to this step in the database
4. (S)-malate + NADP+ => pyruvate + CO2 + NADPH (EC 1.1.1.40; MALIC-NADP-RXN)
   enzyme: NADP-malic enzyme, encoded by NADP-ME1 (AT2G19900); activated by succinate; inhibited by ATP, oxaloacetate, acetyl-CoA, fumarate; evidence: PMID 18288573, 16113210. Note: The NADP-ME1 enzyme catalyzes the NADP+- dependent oxidative decarboxylation of (S)-malate leading to the formation of pyruvate [PMID 16113210, 18288573]. It can also act in the reverse direction in a reductive carboxylation reaction. In addition, it can also carry out pyruvate reduction and oxaloacetate decarboxylation in vitro though these reactions were observed under non-physiological conditions (e.g. pH 5.5) [PMID 18288573]. NADP-ME1 can form homooligomers, most likely octamers and/or hexamers [PMID 16113210]. It is also believed to be a cytosolic protein [PMID 16113210, 18288573]. The NADP-ME1 transcript appears to be preferentially expressed in roots based on RT-PCR analyses. More specifically, promoter:GUS experiments reveal that it is expressed during the late stages of embryogenesis, that during germination, its expression is restricted to the root tip, and in mature plants, it is only detected in some secondary roots [PMID 16113210]. This enzyme is notably different from the other NADP-MEs from Arabidopsis based on its catalytic properties. Its exact function in vivo has not be determined but it may play a role in organic acid cycling and may employ respiratory CO2 in this process [PMID 18288573].
   enzyme: NADP-malic enzyme, encoded by NADP-ME2 (AT5G11670); activated by L-aspartate, fumarate, succinate; inhibited by ATP, oxaloacetate; located in cytosol; evidence: PMID 19807880, 18288573, 16113210. Note: The NADP-ME2 enzyme catalyzes the NADP+- dependent oxidative decarboxylation of (S)-malate leading to the formation of pyruvate [PMID 19725876, 16113210, 18288573]. It can also act in the reverse direction in a reductive carboxylation reaction. In addition, it can also carry out pyruvate reduction and oxaloacetate decarboxylation in vitro though these reactions were observed under non-physiological conditions (e.g. pH 5.5) [PMID 18288573]. NADP-ME2 can form homooligomers, most likely octamers and/or hexamers [PMID 16113210]. It is one of the three cytosolic isoforms found in Arabidopis [PMID 19725876, 16113210, 18288573]. The NADP-ME2 transcript appears to be constitutively expressed based on RT-PCR analyses [PMID 16113210]. Based on mutant analyses, NADP-ME2 appears to be the major source of NADP-ME activity in mature Arabidopsis plants [PMID 16113210]. It may serve several purposes including providing reducing power for monolignol biosynthesis for lignin production, for controlling pH in the xylem via regulation of malate levels, and for also providing reducing power in general for several biosynthetic processes that take place in the cytosol [PMID 16113210].
   enzyme: NADP-malic enzyme, encoded by NADP-ME3 (AT5G25880); inhibited by oxaloacetate, fumarate, ATP, D-glucose 6-phosphate; located in cytosol; evidence: PMID 18288573, 16113210. Note: The NADP-ME3 enzyme catalyzes the NADP+- dependent oxidative decarboxylation of (S)-malate leading to the formation of pyruvate [PMID 19725876, 16113210, 18288573]. It can also act in the reverse direction in a reductive carboxylation reaction and can utilize NAD+ for the oxidative decarboxylation of (S)-malate, but with a lower kcat than in the presence of NADP+. In addition, it can also carry out pyruvate reduction and oxaloacetate decarboxylation in vitro though these reactions were observed under non-physiological conditions (e.g. pH 5.5) [PMID 18288573]. NADP-ME3 can form homooligomers, most likely octamers and/or hexamers [PMID 16113210]. It is one of the three cytosolic isoforms in Arabidopsis [PMID 19725876, 16113210, 18288573]. The NADP-ME3 transcript appears to be preferentially expressed in trichomes and pollen [PMID 16113210]. In the trichomes, this enzyme may provide reducing power to help with glutathione-mediated detoxification of xenobiotics and cytotoxins [PMID 16113210].
   enzyme: NADP-malic enzyme, encoded by NADP-ME4 (AT1G79750); inhibited by D-glucose 6-phosphate, fumarate, oxaloacetate, ATP; located in chloroplast; evidence: PMID 18288573, 16113210. Note: The NADP-ME4 enzyme catalyzes the NADP+- dependent oxidative decarboxylation of (S)-malate leading to the formation of pyruvate [PMID 16113210, 18288573]. It can also act in the reverse direction in a reductive carboxylation reaction. In fact, its activity in this reverse direction was almost 2-fold higher than its activity in the forward direction. This activity was substantially inhibited by malate [PMID 18288573]. In addition, NADP-ME4 can also carry out pyruvate reduction and oxaloacetate decarboxylation in vitro though these reactions were observed under non-physiological conditions (e.g. pH 5.5) [PMID 18288573]. NADP-ME4 can form both dimers and tetramers [PMID 16113210]. In a family of four NADP-MEs found in Arabidopsis, it is the only one that localizes to the plastid while the other three appear to be cytosolic [PMID 16113210, 18288573]. The NADP-ME4 transcript appears to be constitutively expressed based on RT-PCR analyses [PMID 16113210]. NADP-ME4 may play a role in providing pyruvate for acetyl-CoA production to serve as an input into fatty acid biosynthesis initiation (type II) [PMID 16113210].
   enzyme: malate dehydrogenase (oxaloacetate-decarboxylating) (NADP(+)), encoded by AT5G58330
5. H2O + pyruvate + ATP <=> 2 H+ + phosphate + phosphoenolpyruvate + AMP (EC 2.7.9.2; PEPSYNTH-RXN)
   no enzyme is linked to this step in the database
   follows step 3
6. phosphoenolpyruvate + H2O <=> 2-phospho-D-glycerate (EC 4.2.1.11; 2PGADEHYDRAT-RXN)
   enzyme: enolase, encoded by AT2G36530; evidence: PMID 12032082. Note: An Arabidopsis thaliana mutant (los2) was characterized, which exhibits a wilting phenotype under cold and light growth conditions (no phenotype was observed under dark cold or normal growth conditions) [PMID 12032082]. The point mutation was identified in the LOS gene which was predicted to encode a protein with enolase (phosphopyruvate hydratase) activity. The gene was heterologously expressed in E. coli where its function was confirmed [PMID 12032082]. Expression of the los2 mutant gene produced a protein with a significantly reduced activity at 22°C. Tissue extracts of the mutant Arabidopsis plants also had a significantly lower enolase activity at 22°C [PMID 12032082].
   enzyme: phosphopyruvate hydratase, encoded by AT2G29560
   enzyme: phosphopyruvate hydratase, encoded by AT1G74030; located in plastid
   follows step 2
7. 2-phospho-D-glycerate <=> 3-phospho-D-glycerate (EC 5.4.2.12; 3PGAREARR-RXN)
   enzyme: phosphoglycerate mutase (2,3-diphosphoglycerate-independent), encoded by AT4G09520, AT1G09780, AT3G08590, AT3G30841
8. 3-phospho-D-glycerate + ATP <=> 3-phospho-D-glyceroyl phosphate + ADP (EC 2.7.2.3; PHOSGLYPHOS-RXN)
   enzyme: phosphoglycerate kinase, encoded by AT3G12780, PGK (AT1G79550), AT1G56190
9. H+ + 3-phospho-D-glyceroyl phosphate + NADH <=> D-glyceraldehyde 3-phosphate + phosphate + NAD+ (EC 1.2.1.12; GAPOXNPHOSPHN-RXN)
   enzyme: glyceraldehyde-3-phosphate dehydrogenase (NAD(H)-dependent, encoded by GapB (AT1G42970.1). Note: It is unclear whether this enzyme is capable of functioning as a monomer. In higher plant chloroplasts, the GapB enzyme is part of an A2B2 heterotetramer (see AB-GADPH and AB-GADPH). Interestingly, the GapB protein is very similar to the GapA proteins in its N-terminal end, but, it has a C-terminal extension (CTE) with homology to a portion of the CP12 negative regulatory protein (see CP12-2). While CP12-2) makes the A4-GADPH complex redox-sensitive, the CTE of GapB makes the A2B2 complex redox-sensitive and subject to autoregulation. Both of these mechanisms help to reduce the NADPH-dependent activity of the enzyme complexes in the dark [PMID 17031544]. GapB has not yet been experimentally characterized in Arabidopsis, but its activity and participation in complexes has been inferred from other studies in the chloroplasts of higher plants [PMID 17031544].
   enzyme: glyceraldehyde-3-phosphate dehydrogenase (phosphorylating), encoded by GapC-1 (AT3G04120), AT1G13440
   enzyme: glyceraldehyde-3-phosphate dehydrogenase, encoded by GapCp-1 (AT1G79530), GapCp-2 (AT1G16300); located in plastid; evidence: PMID 19675149. Note: Glycolytic glyceraldehyde-3-phosphate dehydrogenase (GAPDH) catalyzes the conversion of glyceraldehyde-3-phosphate to 1,3-bisphosphoglycerate with concomitant reduction of NAD+ to NADH. Among the seven GAPDH genes in the Arabidopsis genome, two are plastidic, GAPCp1 (At1g79530) and GAPCp2 (At1g16300). In GAPCp1 and GAPCp2 double mutants, the NAD+-dependent GAPDH activity was reduced for about 25% in plastid-enriched fractions, when compared to controls. The double mutant plants had arrested root development, a phenotype could be reversed by serine supplementation in the growth medium. It suggests that the in vivo function of the plastidic GAPDH genes is to supply the 3-phosphoglycerate substrate to the phosphorylated pathway of serine biosynthesis in the plastid.
10. glycerone phosphate <=> D-glyceraldehyde 3-phosphate (EC 5.3.1.1; TRIOSEPISOMERIZATION-RXN)
   enzyme: triose-phosphate isomerase, encoded by AT2G21170; located in chloroplast; evidence: PMID 20097871. Note: This enzyme appears to be important for allowing seedlings to make use of seed energy stores before they can become autotrophic [PMID 20097871]. pdTPI had an activity of 32.2 nmol min^-1 mg^-1 when assayed in vitro [PMID 20097871]. A ptPDI mutant with reduced transcript levels (SALK_152526) is severely stunted in growth. The seeds germinate at a rate comparable to wild type seeds but they begin to show aberrant phenotypes 3 to 4 days post-germination. Their cotyledons are paler and their primary roots are shorter than in wild type seedlings. The mutants have fewer chloroplasts per cell and the chloroplast differentiation seems to be delayed. They have fewer starch granules in their stroma. These mutants grow like wild type seedlings under dark-grown conditions. Light-grown pdtpi mutant tissue has roughly 40% less triose phosphate isomerase activity than comparable wild-type tissue. pdtpi seedlings also have elevated levels of glycerol, glycerol-3-phosphate, and dihydroxyacetone phosphate (DHAP) and reduced levels of glyceraldehyde-3-phosphate [PMID 20097871]. The level of methylglyoxal (MG) is doubled in mutant seedlings. Total lipid content is slightly reduced, but there are notable differences between various lipid components (e.g. MGDG vs. DGDG). Overall the changes in composition indicate an enhancement of the eukaryotic galactolipid biosynthesis pathway and a decrease in the prokaryotic pathway variant. DHAP and MG accumulation in the mutant may be responsible for many of the aberrant phenotypes [PMID 20097871].
   enzyme: triose-phosphate isomerase, encoded by AT3G55440; inhibited by glutathione disulfide; evidence: PMID 12881492. Note: A triose-phosphate isomerase (TGI)-encoding gene of Arabidopsis thaliana was cloned through PCR amplification and expressed in E. coli from which recombinant enzymes were extracted [PMID 12881492]. The enzyme proved to be very labile in the absence of bovine serum albumine (BSA) which, being rich in cysteine residues, serves as an antioxidant stabilizing agent. Under these conditions, the enzyme was shown to have triose-phosphate isomerase activity [PMID 12881492]. The activity of the enzyme is reduced to less than 20% in the presence of 2.5 mM glutathione disulfide. This inactivation is reversible by addition of glutathione. In the absence of BSA or L-dithiothreitol, the recombinant enzyme was rapidly and irreversibly inactivated, suggesting that it is subject to spontaneous oxidation. This phenomenon is promoted by the addition of glutathione [PMID 12881492].
   follows step 11
11. glycerone phosphate + D-glyceraldehyde 3-phosphate <=> β-D-fructofuranose 1,6-bisphosphate (EC 4.1.2.13; F16ALDOLASE-RXN)
   enzyme: fructose-bisphosphate aldolase, encoded by AT2G01140, AT2G36460, AT4G38970, AT4G26530, AT3G52930, AT5G03690, AT2G21330, AT4G26520
   follows step 9
12. β-D-fructofuranose 1,6-bisphosphate + H2O => β-D-fructofuranose 6-phosphate + phosphate (EC 3.1.3.11; F16BDEPHOS-RXN)
   enzyme: fructose-bisphosphatase, encoded by AT5G64380, AT3G05170, AT1G08940
   enzyme: fructose 1,6-bisphosphatase, encoded by HCEF1 (AT3G54050); evidence: PMID 18811733, 1849642, 10581254. Note: Note: The information concerning this enzyme described below was determined using HCEF1 from Arabidopsis thaliana. However, there is no strong evidence that sequence of the HCEF1 protein from Arabidopsis thaliana is notably different from the protein sequence for Arabidopsis thaliana, therefore it seems likely the the proteins will behave in the same manner. HCEF1 is a chloroplastic fructose 1,6-bisphosphatase (FBPase)[PMID 15028209, 16207701, 15448173]. This enzyme likely plays a role in the Calvin-Benson-Bassham cycle in the stroma of the chloroplast [PMID 16207701, 15448173]. Although it is not predicted to have a direct role in cytosolic sucrose formation (which involves the cytosolic FBP), plants with reduced levels of HCEF1 have increased levels of sucrose. They also have net higher photosynthetic rates and higher cyclic electron flow [PMID 20081115, 15448173], in contrast to plants with reduced cytosolic FBP that exhibit a reduction in photosynthesis [PMID 18811733]. FBPase enzymes typically exist as homotetrameric complexes [PMID 1849642], but this has not yet been experiementally verified for HCEF1. In addition, these enzymes are typically subject to allosteric inhibition by β-D-fructose 2,6-bisphosphate and AMP. Although the cytosolic and chloroplastic versions of this protein are structurally quite similar, the chloroplastic isoforms typically have an extra loop of 20–30 amino acids that contains three cysteines that are required for the disulfide bridge that allows for light-mediated redox-based regulation of this enzyme [PMID 10581254].
   enzyme: fructose-1,6-bisphosphatase, encoded by FINS1 (AT1G43670); evidence: PMID 21253566, 10998187, 18811733, 1849642. Note: FINS1 is a fructose-1,6-bisphosphatase based on enzymatic assays performed on Arabidopsis thaliana col protoplasts overexpressing FINS1. Mutation of two conserved serine residues (S126A, S127A) abolishes the enzyme's catalytic activity. Unlike its chloroplastic counterpart cpFBP, FINS1 likely plays a role in sucrose cytosolic metabolism in the light [PMID 21253566]. Therefore, it is not surprising that fins1 mutants have reduced levels of sucrose and have elevated levels of starch during the day [PMID 10998187]. This enzyme, in addition to catalyzing the formation of D-fructose-6-phosphate, appears to play a role in fructose-mediated signaling that is independent of its enzymatic activity [PMID 21253566]. In addition, atcfbp-1 mutants have reduced photosynthetic rates [PMID 18811733]. Although FINS1 is expected to be cytosolic, a GFP-tagged version localizes to the cytoplasm and the nucleus. It is unclear whether its signaling function depends on its nuclear localization [PMID 21253566]. FBPase enzymes typically exist as homotetrameric complexes [PMID 1849642], but this has not yet been experiementally verified for FINS1. In addition, these enzymes are typically subject to allosteric inhibition by β-D-fructose 2,6-bisphosphate and AMP.
13. β-D-fructofuranose 6-phosphate <=> α-D-glucose 6-phosphate (EC 5.3.1.9; PGLUCISOM-RXN)
   enzyme: glucose-6-phosphate isomerase, encoded by AT5G42740
   enzyme: phosphoglucose isomerase, encoded by PGI1 (AT4G24620); evidence: PMID 10806248. Note: An Arabidopsis mutant (pgi1-1) with a missense mutation of the PGI1 gene has a reduced plastidic phosphoglucose isomerase (PGI) activity representing only 6.5% of that of the wild-type [PMID 10806248]. The mutant is deficient in starch synthesis.

Genes (58): AT3G53910, c-NAD-MDH2, c-NAD-MDH1, PMDH2, MDH, mMDH2, c-NAD-MDH3, mMDH1, PMDH1, PCK2, PPCK2, PCK1, NADP-ME1, NADP-ME2, NADP-ME3, NADP-ME4, AT5G58330, LOS2, ENOC, ENO1, AT4G09520, iPGAM1, iPGAM2, AT3G30841, PGK1, PGK, AT1G56190, GAPB, GAPC1, GAPC2, GAPCP-1, GAPCP-2, TIM, TPI, PDE345, FBA6, FBA2, FBA5, FBA8, FBA4, FBA1, FBA7, AT5G64380, HCEF1, FBP, AT3G05170, AT1G08940, AT5G42740, PGI1, GAPA, GAPA-2, CP12-2, NAD-ME2, NAD-ME1, AT1G52680, UNE15, cMDH, cyMDH

Identifier: GLUCONEO-PWY
Pathway class: Gluconeogenesis
References: PMID 5335797, 15803666

Summary:
Supporting evidence for this pathway in Arabidopsis thaliana col: This pathway is on the list of Common Viridiplantae Pathways (CVP) generated for the COMET project, which includes pathways that are thought to be present in all or most Viridiplantae species including algae. All UPP pathways are automatically imported into databases regardless of Pathologic predictions. Summary from MetaCyc: Gluconeogenesis is the generation of glucose from non-sugar carbon substrates such as pyruvate, (S)-lactate, glycerol, and glucogenic amino acids (primarily L-alanine and L-glutamine). The process is essentially the reversal of the glycolysis pathway. However, two glycolytic enzymes catalyze irreversible reactions. In order to enable the pathway to flow in the direction of glucose production, these reactions are catalyzed by other enzymes (EC 3.1.3.11 and EC 2.7.9.2) in the opposite direction. Enzymes of the gluconeogenic pathway are widely distributed in archaea, bacteria, fungi, plants and animals, and are often considered to be central to the origins of metabolism [PMID 15803666]. Note that this pathway describes gluconeogenesis in plants and microorganisms, the mammalian pathway is described at gluconeogenesis III. Bacteria use gluconeogenesis to synthesize glucose from non-sugar C2 or C3 compounds or the intermediates of the tricarboxylic acid (TCA) cycle when there sufficient amounts of hexose are not available to them [PMID 9168612, 11815613, 16109965, 20439709]. In photosynthetic organisms, the product of photosynthetic carbon fixation (D-glyceraldehyde 3-phosphate) is transported from the chloroplast into the cytoplasm, where it is transformed to hexose phosphate via gluconeogenesis. In plants, these hexose phosphates are used to synthesize sucrose, as documented in sucrose biosynthesis III.
